MNXR168790: fatty-acid peroxygenase

Reaction: (3R)-hydroxytetradecanoate (MNXM1105792) + H2O (WATER) = tetradecanoate (MNXM314) + H2O2 (MNXM732620)
Mass and charge balanced.
Compounds:
- (3R)-hydroxytetradecanoate (MNXM1105792; chebi:85635), C14H27O3, charge -1, SMILES CCCCCCCCCCC[C@@H](O)CC(=O)[O-]
- H2O (WATER; mnx:WATER), H2O, charge 0, SMILES [H]O[H]
- tetradecanoate (MNXM314; chebi:30807), C14H27O2, charge -1, SMILES CCCCCCCCCCCCCC(=O)[O-]
- H2O2 (MNXM732620; chebi:16240), H2O2, charge 0, SMILES [H]OO[H]
EC numbers: 1.11.2.4 (fatty-acid peroxygenase)

The same reaction in each source database:
- Rhea 46024: tetradecanoate + H2O2 = (3R)-hydroxytetradecanoate + H2O
